Fatty acid biosynthesis in Delftia acidovorans (strain DSM 14801 / SPH-1)

Class: Lipid metabolism

Member: Acyl carrier protein, gene acpP (Daci_5269), UniProt A9BNK3
  Location: Cytoplasm
  Function: Carrier of the growing fatty acid chain in fatty acid biosynthesis.
  Evidence for the pathway: by sequence model
Member: Beta-ketoacyl-[acyl-carrier-protein] synthase III, gene fabH (Daci_5272), UniProt A9BNK6, EC 2.3.1.180
  malonyl-[ACP] + acetyl-CoA + H(+) = 3-oxobutanoyl-[ACP] + CO2 + CoA [RHEA:12080]
  Location: Cytoplasm
  Evidence for the pathway: by sequence model
